# coronamic acid synthetase CmaT, thioesterase component
KEGG ortholog K15649
Symbol: cmaT
